Candidate Homo sapiens genes, from OCR of the figure and alias matching: MTOR, CDK6, CDK4

Caption: Mechanism of CDK4/6 inhibitors and possible combined therapy with CDK4/6 inhibitors. Activation of upstream signaling pathways, such as MAPK, PI3K and ER, promotes the formation of cyclin D-CDK4/6 complex, which phosphorylates Rb protein. With phosphorylation of Rb, E2F is dissociated from Rb-E2F complex. As a transcription factor, released E2F initiates DNA synthesis, resulting in cell cycle progressed into S phase from G1 phase. CDK4/6 inhibitors (palbociclib, ribociclib and abemaciclib) prevent the activation of CDK4/6 to cause cell cycle arrest at G1 phase. Combination therapeutic strategies mainly focus on blockade of upstream of cyclin D-CDK4/6 signaling, including blockade of ER by AIs, fulvestrant and tamoxifen, blockade MAPK by BRAF inhibitors (vemurafenib and dabrafenib) and MEK inhibitors (cobimetinib and trametinib), and blockade of PI3K pathway by alpelisib and everolimus.Abbreviations: CDK, cyclin-dependent kinase; MAPK, mitogen-activated protein kinase; PI3K, phosphoinositide 3-kinase; ER, estrogen receptor; AI, aromatase inhibitor.
Paper: Current Therapeutic Progress of CDK4/6 Inhibitors in Breast Cancer. Yanmei Wu, et al. Cancer Manag Res. 2020;12:3477-3487. PMC7237121, F1
Pathway figure: CDK4/6 inhibitors and possible combined therapy with CDK4/6 inhibitors
